Pathway figure: Distribution of differentially expressed genes (DEGs) of the cell cycle pathway (dre04110) in diploid and tetraploid states in vitro and in vivo
Paper: Expression Profile Analysis of the Cell Cycle in Diploid and Tetraploid Carassius auratus red var. Li Ren, et al. Front Genet. 2020;11:203. PMC7089929, F4
Automatic matches of the figure's words to Homo sapiens gene names (unchecked): RAD21, SKP2, BUB3, BUB1, PCNA, CDK2, CDK7, PLK1, MYT1, F12, DBF4

Caption: Distribution of differentially expressed genes (DEGs) of the cell cycle pathway (dre04110) in diploid and tetraploid states in vitro and in vivo. Green symbols represent upregulated expression in 2N cultured cells, yellow symbols represent upregulated expression in 4N cultured cells, red symbols represent upregulated expression in 2N liver, and blue symbols represent upregulated expression in 4N liver. Three genes (ep300a, myc, and gadd45) show the same DE trends between diploids and tetraploids. However, three other genes (smad4a, cul1a, and tp53) exhibited the opposite DE trends.
